Relations of Homo sapiens PPP1R1C in PhosphoSitePlus, through Pathway Commons

PPP1R1C has its phosphorylation controlled by PRKACA [PMID 18310074].